Reaction: riboflavin = C00255_biomass
Not balanced or not checked.
Compounds:
- riboflavin (MNXM270; chebi:57986), C17H19N4O6, charge -1, SMILES CC1=C(C)C=C2C(=C1)N=C1C(=O)[N-]C(=O)N=C1N2C[C@H](O)[C@H](O)[C@H](O)CO
- C00255_biomass (MNXM496863; seedM:cpd29934)

The same reaction in each source database:
- ModelSEED: Riboflavin = C00255_biomass

Names: V0002

Source identifiers: ModelSEED rxn31738
MetaNetX MNXR180042
